SLC7A8
Organism: Homo sapiens
Identifier: Q9UHI5
Protein name: Large neutral amino acids transporter small subunit 2

Regulation collected from pathway and interaction resources:
1. CTNNB1 (Catenin beta-1) induces transcription of SLC7A8 [TFactS; PMID 15592430]
2. E2F4 (Transcription factor E2F4) regulates transcription of SLC7A8 [HTRIdb; PMID 17531812]
3. Binding partners, no direction known: SLC3A2 [HINT, HPRD, HuRI; PMID 33298890, 33961781, 34848541, 36310334, 11311135]

Intercellular roles and location: extracellular, intracellular, plasma membrane, receptor, transmembrane, transporter